Reaction: 2 Isopentenyl diphosphate + Geranyl diphosphate <-> 2 Diphosphate + Geranylgeranyl diphosphate (SABIO-RK)
MetaNetX Reaction: MNXR132231

Geobacillus stearothermophilus: geranylgeranyl diphosphate synthase (EC 2.5.1.29), Q08291. Source: Conversion from farnesyl diphosphate synthase to geranylgeranyl diphosphate synthase by random chemical mutagenesis (PMID 8626566).
  Geranyl diphosphate + Isopentenyl diphosphate => Diphosphate + Geranylgeranyl diphosphate
  Isopentenyl diphosphate + Geranyl diphosphate => Diphosphate + Geranylgeranyl diphosphate
  Geranyl diphosphate + Isopentenyl diphosphate => Geranylgeranyl diphosphate + Diphosphate
  values for mutant Y81H/L275S, pH 8.5, 55.0 °C: Km(Geranyl diphosphate) 6.63e-05 M, Km(Isopentenyl diphosphate) 1.24e-05 M
  values for mutant Y81H/P239R/A265T, pH 8.5, 55.0 °C: Km(Geranyl diphosphate) 1.01e-05 M, Km(Isopentenyl diphosphate) 1.53e-05 M